MNXR163601: 1H-pyrrole-2-carbonyl-[peptidyl-carrier protein] chlorinase

Reaction: FADH2 (MNXM1105762) + O2 (MNXM735438) + chloride (MNXM735978) + Pyrrole-2-carbonyl-[pcp] (MNXM7724) = FAD (MNXM1364149) + 5-Chloro-1H-pyrrole-2-carbonyl-[peptidyl-carrier protein] (MNXM743694) + 2 H2O (WATER)
Not balanced or not checked.
Compounds:
- FADH2 (MNXM1105762; chebi:58307), C27H33N9O15P2, charge -2, SMILES CC1=CC2=C(C=C1C)N(C[C@H](O)[C@H](O)[C@H](O)COP(=O)([O-])OP(=O)([O-])OC[C@H]1O[C@@H](N3C=NC4=C3N=CN=C4N)[C@H](O)[C@@H]1O)C1=C(N2)C(=O)NC(=O)N1
- O2 (MNXM735438; chebi:15379), O2, charge 0, SMILES O=O
- chloride (MNXM735978; chebi:17996), Cl, charge -1, SMILES [Cl-]
- Pyrrole-2-carbonyl-[pcp] (MNXM7724; keggC:C12483), C5H4NOS*, charge 0, SMILES [*]SC(=O)C1=CC=CN1
- FAD (MNXM1364149; chebi:57692), C27H33N9O15P2, charge 0, SMILES CC1=CC2=C(C=C1C)N(C[C@H](O)[C@H](O)[C@H](O)COP(=O)(O)OP(=O)(O)OC[C@H]1O[C@@H](N3C=NC4=C3N=CN=C4N)[C@H](O)[C@@H]1O)C1=NC(=O)NC(=O)C1=N2
- 5-Chloro-1H-pyrrole-2-carbonyl-[peptidyl-carrier protein] (MNXM743694; keggC:C21855), C5H3ClNOS*, charge 0, SMILES [*]SC(=O)C1=CC=C(Cl)N1
- H2O (WATER; mnx:WATER), H2O, charge 0, SMILES [H]O[H]
EC numbers: 1.14.19.56 (1H-pyrrole-2-carbonyl-[peptidyl-carrier protein] chlorinase)

The same reaction in each source database:
- KEGG R12021: Pyrrole-2-carbonyl-[pcp] + FADH2 + Cl- + Oxygen <=> 5-Chloro-1H-pyrrole-2-carbonyl-[peptidyl-carrier protein] + FAD + 2 H2O
